PAR-3-PAR-6B-PRKCI complex

Organism: Homo sapiens

Subunits
Partitioning defective 3 homolog (PARD3, UniProt Q8TEW0). Adapter protein involved in asymmetrical cell division and cell polarization processes. Seems to play a central role in the formation of epithelial tight junctions. Targets the phosphatase PTEN to cell junctions. Association with PARD6B may prevent the interaction of PARD3 with F11R/JAM1, thereby preventing tight junction assembly. The PARD6-PARD3 complex links GTP-bound Rho small GTPases to atypical protein kinase C proteins. Required for establishment of neuronal polarity and normal axon formation in cultured hippocampal neurons
Partitioning defective 6 homolog beta (PARD6B, UniProt Q9BYG5). Adapter protein involved in asymmetrical cell division and cell polarization processes. Probably involved in formation of epithelial tight junctions. Association with PARD3 may prevent the interaction of PARD3 with F11R/JAM1, thereby preventing tight junction assembly. The PARD6-PARD3 complex links GTP-bound Rho small GTPases to atypical protein kinase C proteins
Protein kinase C iota type (PRKCI, UniProt P41743), EC 2.7.11.13. Calcium-independent, phospholipid-dependent, serine- and threonine-specific kinase. May play a role in the secretory response to nutrients. Involved in cell polarization processes and the formation of epithelial tight junctions. Implicated in the activation of several signaling pathways including Ras, c-Src and NF-kappa-B pathways. Functions in both pro- and anti-apoptotic pathways. Functions in the RAC1/ERK signaling required for transformed growth. Plays a role in microtubule dynamics through interaction with RAB2A and GAPDH and recruitment to vesicular tubular clusters (VTCs)